Type: synthetic organic

Targets:
1. GnRH1 receptor [GNRHR] (antagonist; pKi 9.0-9.3; human; PMID 17095587)
2. GnRH1 receptor [GNRHR] (antagonist; pKi 9.1-9.5; human; PMID 17095587)

Ligand: NBI-42902